MNXR138953: 4-hydroxyphenylpyruvate:oxygen oxidoreductase (decarboxylating)

Reaction: 2 CO2 (MNXM13) + 2 4-hydroxyphenylacetate (MNXM735208) = 2 3-(4-hydroxyphenyl)pyruvate (MNXM153) + O2 (MNXM735438)
Mass and charge balanced.
EC numbers: 1.2.3.13 (4-hydroxyphenylpyruvate oxidase)

The same reaction in each source database:
- KEGG R00042 (4-hydroxyphenylpyruvate:oxygen oxidoreductase (decarboxylating)): 2 3-(4-Hydroxyphenyl)pyruvate + Oxygen <=> 2 4-Hydroxyphenylacetate + 2 CO2
- MetaCyc 1.2.3.13-RXN: 2 3-(4-hydroxyphenyl)pyruvate + dioxygen => 2 (4-hydroxyphenyl)acetate + 2 CO2
- Rhea 17197: 2 3-(4-hydroxyphenyl)pyruvate + O2 = 2 4-hydroxyphenylacetate + 2 CO2
- ModelSEED rxn00033 (4-hydroxyphenylpyruvate:oxygen oxidoreductase (decarboxylating); 4-Hydroxyphenylpyruvate:oxygen oxidoreductase (decarboxylating); R00042): O2 + 2 p-hydroxyphenylpyruvate = 2 CO2 + 2 4-Hydroxyphenylacetate
- ModelSEED rxn11349 (4-hydroxyphenylpyruvate oxidase; rll_595): 0.5 O2 + p-hydroxyphenylpyruvate = CO2 + 4-Hydroxyphenylacetate
- VMH 34HPPORdci: O2 + 2 3-(4-hydroxyphenyl)pyruvate => 2 Carbon dioxide + 2 4-hydroxyphenylacetate
